small nuclear ribonucleoprotein E
KEGG ortholog K11097
Symbol: SNRPE, SME

Pathways:
  Spliceosome (map03040)

Diseases:
  Hypotrichosis (H00786)

Functional classification:
  KEGG Orthology (KO) > Brite Hierarchies > Protein families: genetic information processing > Messenger RNA biogenesis
  KEGG Orthology (KO) > Brite Hierarchies > Protein families: genetic information processing > Spliceosome
  KEGG Orthology (KO) > Brite Hierarchies > Protein families: genetic information processing > DNA replication proteins
  Messenger RNA biogenesis > Eukaryotic type > mRNA processing factors > 3' end processing > U7-dependent histone pre-mRNA processing factors
  Spliceosome > Complex A > U1 snRNP components > Sm proteins
  Spliceosome > Complex A > U2 snRNP components > Sm proteins
  Spliceosome > Complex B > U1 snRNP components > Sm proteins
  Spliceosome > Complex B > U2 snRNP components > Sm proteins
  Spliceosome > Complex B > U4/U6.U5 tri-snRNP components > Sm proteins
  Spliceosome > Complex C > U2 snRNP components > Sm proteins
  Spliceosome > Complex C > U4/U6.U5 tri-snRNP components > Sm proteins
  DNA replication proteins > Eukaryotic type > DNA Replication Termination Factors > Telomerase complex (fungi) > Sm core complex

Genes in model organisms:
  Homo sapiens (human): SNRPE
  Mus musculus (house mouse): Snrpe
  Drosophila melanogaster (fruit fly): SmE
  Caenorhabditis elegans (nematode): snr-6
  Saccharomyces cerevisiae (budding yeast): SME1
  Arabidopsis thaliana (thale cress): AT2G18740, AT4G30330
  Rattus norvegicus (rat): Snrpe, Snrpepl2, Snrpel3, 120098617
  Danio rerio (zebrafish): snrpe
  Schizosaccharomyces pombe (fission yeast): sme1
  Oryza sativa japonica (Japanese rice): 4328158, 4344666

Cross-references:
  GO: 0030532

References:
  Kambach C et al. Crystal structures of two Sm protein complexes and their implications for the assembly of the spliceosomal snRNPs. Cell 96:375-87 (1999) doi:10.1016/S0092-8674(00)80550-4
  Chari A et al. An assembly chaperone collaborates with the SMN complex to generate spliceosomal SnRNPs. Cell 135:497-509 (2008) doi:10.1016/j.cell.2008.09.020
